MNXR183935: N-acyl-aromatic-L-amino acid amidohydrolase

Reaction: acetate + S-Substituted-L-Cysteines = Mercapturic acid + H2O
Not balanced or not checked.
Compounds:
- acetate (MNXM26; chebi:30089), C2H3O2, charge -1, SMILES CC(=O)[O-]
- S-Substituted-L-Cysteines (MNXM681270; seedM:cpd28141), C3H6NO2S*, charge 0, SMILES [*]SC[C@H]([NH3+])C(=O)[O-]
- Mercapturic acid (MNXM737354; seedM:cpd12526), C5H7NO3S*, charge -1, SMILES [*]SC[C@H](NC(C)=O)C(=O)[O-]
- H2O (WATER; mnx:WATER), H2O, charge 0, SMILES [H]O[H]
EC numbers: 3.5.1.114 (N-acyl-aromatic-L-amino acid amidohydrolase)

The same reaction in each source database:
- ModelSEED rxn41249: H2O + Mercapturic acid = Acetate + S-Substituted-L-Cysteines
